Towards a Cardoon (Cynara cardunculus var. altilis)-Based Biorefinery: A Case Study of Improved Cell Cultures via Genetic Modulation of the Phenylpropanoid Pathway
Towards a Cardoon (Cynara cardunculus var. altilis)-Based Biorefinery: A Case Study of Improved Cell Cultures via Genetic Modulation of the Phenylpropanoid Pathway. Dario Paolo, et al. Int J Mol Sci. 2021 Nov;22(21):11978. PMC8584892, F5

Biosynthetic pathway of phenylpropanoids and average expression levels of the relative genes in AtMYB4oe lines vs. WT.
